# OhcR regulon

Organism: Desulfovibrio desulfuricans G20
Source: RegPrecise 3
Regulator type: Transcription factor
Size: 2 genes in 1 operons
Method: comparative genomics reconstruction; positions are relative to the first gene's start codon

Regulated operons:
Operon Dde_0657-Desal_0830
  Sites: ACATATGTCTAACCATATGA at -190 (score 4.7); CCATATGATTAGACATTATC at -178 (score 4.6)
  Dde_0657: iron-sulfur cluster-binding protein
  Desal_0830 (Dde_0656): iron-sulfur cluster-binding protein

Biological process: Energy metabolism
Regulator family: Fis
Regulator locus tag: Dde_0659
Regulog: OhcR - Desulfovibrionales
